4-nitroaniline
organism not stated, Comparative Toxicogenomics Database, MeSH C019498

4-nitroaniline analog affects the metabolism of protein:
- CASP1 (PMID 8138355)

Interactions in context:
- [CASP3 protein results in increased cleavage of aspartyl-glutamyl-valyl-aspartyl-p-nitroanilide] which results in increased chemical synthesis of 4-nitroaniline (PMID 11577002)
- [DPP4 protein results in increased cleavage of alanylproline-4-nitroanilide] which results in increased abundance of 4-nitroaniline (PMID 16725115)
- [DPP4 protein results in increased cleavage of glycylproline 4-nitroanilide] which results in increased abundance of 4-nitroaniline (PMID 16725115)
- [DPP7 protein results in increased cleavage of alanylproline-4-nitroanilide] which results in increased abundance of 4-nitroaniline (PMID 16725115)
- [DPP8 protein results in increased cleavage of alanylproline-4-nitroanilide] which results in increased abundance of 4-nitroaniline (PMID 16725115)
- [DPP8 protein results in increased cleavage of glycylproline 4-nitroanilide] which results in increased abundance of 4-nitroaniline (PMID 16725115)
- [DPP9 protein results in increased cleavage of alanylproline-4-nitroanilide] which results in increased abundance of 4-nitroaniline (PMID 16725115)
- [DPP9 protein results in increased cleavage of glycylproline 4-nitroanilide] which results in increased abundance of 4-nitroaniline (PMID 16725115)
